iNRG857_1313: Lipopolysaccharide Biosynthesis / Recycling
Organism: Escherichia coli O83:H1 str. NRG 857C
56 reactions and 43 genes.

- ATP [cytosol] + Core oligosaccharide lipid A [cytosol] + H2O [cytosol] -> ADP [cytosol] + Core oligosaccharide lipid A [periplasm] + H+ [cytosol] + Phosphate [cytosol]. Core oligosaccharide lipid A transport via ABC system (periplasm), encoded by NRG857_04165.
- Core oligosaccharide lipid A + Undecaprenyl diphosphate -> Core oligosaccharide lipid A diphosphate + Undecaprenyl phosphate in the periplasm. Lipid A core kinase (periplasm), encoded by NRG857_11040.
- ATP [cytosol] + Core oligosaccharide lipid A diphosphate [periplasm] + H2O [cytosol] -> ADP [cytosol] + Core oligosaccharide lipid A diphosphate [extracellular space] + H+ [cytosol] + Phosphate [cytosol]. Core oligosaccharide lipid A diphosphate transport via ABC system (periplasm to extracellular), encoded by NRG857_15870 and NRG857_15875 and NRG857_15865 and NRG857_21670 and NRG857_21675.
- Undecaprenyl phosphate [periplasm] -> Undecaprenyl phosphate [cytosol]. Undecaprenyl phosphate transport (cytoplasm to periplasm), no gene assigned.
- Undecaprenyl phosphate + Uridine 5''-diphospho-{beta}-4-deoxy-4-formamido-L-arabinose -> Undecaprenyl phosphate-4-amino-4-formyl-L-arabinose + UDP in the cytosol. Undecaprenyl phosphate-L-Ara4FN transferase, encoded by NRG857_11430.
- H2O + Undecaprenyl phosphate-4-amino-4-formyl-L-arabinose -> Formate + Undecaprenyl phosphate-4-amino-4-deoxy-L-arabinose in the cytosol. Undecaprenyl phosphate-L-Ara4FN formylase, encoded by NRG857_11440.
- Undecaprenyl phosphate-4-amino-4-deoxy-L-arabinose [cytosol] -> Undecaprenyl phosphate-4-amino-4-deoxy-L-arabinose [periplasm]. Transport (cytoplasm to periplasm), encoded by NRG857_11450 and NRG857_11455.
- Core oligosaccharide lipid A + Undecaprenyl phosphate-4-amino-4-deoxy-L-arabinose -> 4-Amino-4-deoxy-L-arabinose modified core oligosaccharide lipid A + Undecaprenyl phosphate in the periplasm. 4-amino-4-deoxy-L-arabinotransferase (LPS lipid A modification, periplasmic face of membrane)), encoded by arnT.
- 4-Amino-4-deoxy-L-arabinose modified core oligosaccharide lipid A [periplasm] + ATP [cytosol] + H2O [cytosol] -> 4-Amino-4-deoxy-L-arabinose modified core oligosaccharide lipid A [extracellular space] + ADP [cytosol] + H+ [cytosol] + Phosphate [cytosol]. Arabinose modified core oligosaccharide lipid A transport via ABC system (periplasm to extracellular), encoded by NRG857_15870 and NRG857_15875 and NRG857_15865 and NRG857_21670 and NRG857_21675.
- ATP [cytosol] + Core oligosaccharide lipid A [periplasm] + H2O [cytosol] -> ADP [cytosol] + Core oligosaccharide lipid A [extracellular space] + H+ [cytosol] + Phosphate [cytosol]. Core oligosaccharide lipid A transport via ABC system (periplasm to extracellular), encoded by NRG857_15870 and NRG857_15875 and NRG857_15865 and NRG857_21670 and NRG857_21675.
- Core oligosaccharide lipid A + H+ + Hexadecanoate (n-C16:0) -> H2O + Hepta-acylated core oligosaccharide lipid A (E. coli) in the extracellular space. Core oligosaccharide lipid A:hexadecanoate transferase (n-C16:0) (extracellular membrane), encoded by pagP.
- ATP [cytosol] + (enterobacterial common antigen)x4 core oligosaccharide lipid A [periplasm] + H2O [cytosol] -> ADP [cytosol] + (enterobacterial common antigen)x4 core oligosaccharide lipid A [extracellular space] + H+ [cytosol] + Phosphate [cytosol]. Enterobacterial common antigen (x4) core oligosaccharide lipid A transport via ABC system (periplasm to extracellular), encoded by NRG857_15870 and NRG857_15875 and NRG857_15865 and NRG857_21670 and NRG857_21675.
- Undecaprenyl-diphospho N-acetylglucosamine-N-acetylmannosaminuronate-N-acetamido-4,6-dideoxy-D-galactose [cytosol] -> Undecaprenyl-diphospho N-acetylglucosamine-N-acetylmannosaminuronate-N-acetamido-4,6-dideoxy-D-galactose [periplasm]. Enterobacterial common antigen transferase (flippase, cytoplasm to periplasm), encoded by NRG857_18835.
- 2 Undecaprenyl-diphospho N-acetylglucosamine-N-acetylmannosaminuronate-N-acetamido-4,6-dideoxy-D-galactose -> (enterobacterial common antigen)x2 undecaprenyl-diphosphate + H+ + Undecaprenyl diphosphate in the periplasm. Enterobacterial common antigen polymerase (periplasm), encoded by NRG857_18845 and NRG857_18800.
- (enterobacterial common antigen)x2 undecaprenyl-diphosphate + Undecaprenyl-diphospho N-acetylglucosamine-N-acetylmannosaminuronate-N-acetamido-4,6-dideoxy-D-galactose -> (enterobacterial common antigen)x3 undecaprenyl-diphosphate + H+ + Undecaprenyl diphosphate in the periplasm. Enterobacterial common antigen polymerase (periplasm), encoded by NRG857_18845 and NRG857_18800.
- (enterobacterial common antigen)x3 undecaprenyl-diphosphate + Undecaprenyl-diphospho N-acetylglucosamine-N-acetylmannosaminuronate-N-acetamido-4,6-dideoxy-D-galactose -> (enterobacterial common antigen)x4 undecaprenyl-diphosphate + H+ + Undecaprenyl diphosphate in the periplasm. Enterobacterial common antigen polymerase (periplasm), encoded by NRG857_18845 and NRG857_18800.
- Inner core oligosaccharide lipid A (E coli) + UDPglucose -> Glucosyl-inner core oligosaccharide lipid A + H+ + UDP in the cytosol. Glucosyltransferase I (LPS core synthesis), encoded by NRG857_18050.
- ATP [cytosol] + H2O [cytosol] + KDO(2)-lipid IV(A) [periplasm] -> ADP [cytosol] + H+ [cytosol] + KDO(2)-lipid IV(A) [extracellular space] + Phosphate [cytosol]. KDO(2)-lipid IV A transport via ABC system (periplasm to extracellular), encoded by NRG857_15870 and NRG857_15875 and NRG857_15865 and NRG857_21670 and NRG857_21675.
- D-Arabinose 5-phosphate + H2O + Phosphoenolpyruvate -> 3-Deoxy-D-manno-octulosonate 8-phosphate + Phosphate in the cytosol. 3-deoxy -D-manno-octulosonic -acid 8-phosphate synthase (EC 2.5.1.55), encoded by NRG857_06220.
- H2O + 3-Deoxy-D-manno-octulosonate 8-phosphate -> 3-Deoxy-D-manno-2-octulosonate + Phosphate in the cytosol. 3-deoxy-manno-octulosonate-8-phosphatase (EC 3.1.3.45), encoded by NRG857_15860.
- CTP + 3-Deoxy-D-manno-2-octulosonate -> CMP-3-deoxy-D-manno-octulosonate + Diphosphate in the cytosol. 3-deoxy-manno-octulosonate cytidylyltransferase (EC 2.7.7.38), encoded by NRG857_04185.
- CMP-3-deoxy-D-manno-octulosonate + 2,3,2'3'-Tetrakis(beta-hydroxymyristoyl)-D-glucosaminyl-1,6-beta-D-glucosamine 1,4'-bisphosphate -> CMP + H+ + KDO-lipid IV(A) in the cytosol. 3-deoxy-D-manno-octulosonic acid transferase (EC 2.4.99.12), encoded by NRG857_18060.
- CMP-3-deoxy-D-manno-octulosonate + KDO-lipid IV(A) -> CMP + H+ + KDO(2)-lipid IV(A) in the cytosol. 3-deoxy-D-manno-octulosonic acid transferase (EC 2.4.99.13), encoded by NRG857_18060.
- Dodecanoyl-ACP (n-C12:0ACP) + KDO(2)-lipid IV(A) -> Acyl carrier protein + KDO(2)-lipid IV(A) with laurate in the cytosol. Endotoxin Synthesis (lauroyl transferase) (EC 2.3.1.241), encoded by NRG857_05080.
- (R)-3-Hydroxytetradecanoyl-[acyl-carrier protein] + UDP-N-acetyl-D-glucosamine <-> Acyl carrier protein + UDP-3-O-(3-hydroxytetradecanoyl)-N-acetylglucosamine in the cytosol. UDP-N-acetylglucosamine acyltransferase (EC 2.3.1.129), encoded by NRG857_05275 and NRG857_00925.
- H2O + UDP-3-O-(3-hydroxytetradecanoyl)-N-acetylglucosamine -> Acetate + UDP-3-O-(3-hydroxytetradecanoyl)-D-glucosamine in the cytosol. UDP-3-O-acetylglucosamine deacetylase (EC 3.5.1.108), encoded by lpxC.
- (R)-3-Hydroxytetradecanoyl-[acyl-carrier protein] + UDP-3-O-(3-hydroxytetradecanoyl)-D-glucosamine -> Acyl carrier protein + H+ + UDP-2,3-bis(3-hydroxytetradecanoyl)glucosamine in the cytosol. UDP-3-O-(3-hydroxymyristoyl)glucosamine acyltransferase (EC 2.3.1.191), encoded by lpxD.
- 2,3-Bis(3-hydroxytetradecanoyl)-beta-D-glucosaminyl 1-phosphate + UDP-2,3-bis(3-hydroxytetradecanoyl)glucosamine -> H+ + Lipid A Disaccharide + UDP in the cytosol. Lipid A disaccaride synthase (EC 2.4.1.182), encoded by lpxB.
- ATP + Lipid A Disaccharide -> ADP + H+ + 2,3,2'3'-Tetrakis(beta-hydroxymyristoyl)-D-glucosaminyl-1,6-beta-D-glucosamine 1,4'-bisphosphate in the cytosol. Tetraacyldisaccharide 4'kinase (EC 2.7.1.130), encoded by lpxK.
- H2O + UDP-2,3-bis(3-hydroxytetradecanoyl)glucosamine -> 2 H+ + 2,3-Bis(3-hydroxytetradecanoyl)-beta-D-glucosaminyl 1-phosphate + UMP in the cytosol. UDP-sugar hydrolase (EC 3.6.1.54), encoded by NRG857_02485.
- KDO(2)-lipid IV(A) with laurate + Myristoyl-ACP (n-C14:0ACP) -> Acyl carrier protein + KDO(2)-lipid (A) in the cytosol. Endotoxin Synthesis (myristoyl transferase) (EC 2.3.1.243), encoded by NRG857_09300.
- ADP-L-glycero-D-manno-heptose + KDO(2)-lipid (A) -> ADP + H+ + Heptosyl-kdo2-lipidA in the cytosol. Heptosyltransferase I (LPS core synthesis) (EC 2.4), encoded by NRG857_18010.
- ADP-L-glycero-D-manno-heptose + Heptosyl-kdo2-lipidA -> ADP + H+ + Heptosyl-heptosyl-kdo2-lipidA in the cytosol. Heptosyltransferase II (LPS core synthesis) (EC 2), encoded by NRG857_18005.
- ATP + Heptosyl-heptosyl-kdo2-lipidA -> ADP + H+ + Phospho-heptosyl-heptosyl-kdo2-lipidA in the cytosol. LPS heptose kinase I (LPS core synthesis), encoded by NRG857_18045.
- ADP-L-glycero-D-manno-heptose + Phospho-heptosyl-heptosyl-kdo2-lipidA -> ADP + H+ + Heptosyl-phospho-heptosyl-heptosyl-kdo2-lipidA in the cytosol. Heptosyltransferase III (LPS core synthesis), encoded by NRG857_18055.
- ATP [cytosol] + H2O [cytosol] + KDO(2)-lipid (A) [cytosol] -> ADP [cytosol] + H+ [cytosol] + KDO(2)-lipid (A) [periplasm] + Phosphate [cytosol]. Lipid A transport via ABC system (periplasm), encoded by NRG857_04165.
- ATP [cytosol] + H2O [cytosol] + KDO(2)-lipid (A) [periplasm] -> ADP [cytosol] + H+ [cytosol] + KDO(2)-lipid (A) [extracellular space] + Phosphate [cytosol]. Lipid A transport via ABC system (periplasm to extracellular), encoded by NRG857_15870 and NRG857_15875 and NRG857_15865 and NRG857_21670 and NRG857_21675.
- H+ + Hexadecanoate (n-C16:0) + KDO(2)-lipid (A) -> H2O + Hepta-acylated KDO(2)-lipid (A) in the extracellular space. Lipid A:hexadecanoate transferase (n-C16:0) (extracellular membrane), encoded by pagP.
- KDO(2)-lipid (A) + Phosphatidylethanolamine (dihexadec-9enoyl, n-C16:1) -> 1,2-Diacyl-sn-glycerol (dihexadec-9-enoyl, n-C16:1) + Phosphoethanolamine KDO(2)-lipid (A) in the periplasm. Phosphoethanolamine transferase (c-C16:1), encoded by NRG857_17630.
- ATP [cytosol] + Phosphoethanolamine KDO(2)-lipid (A) [periplasm] + H2O [cytosol] -> ADP [cytosol] + Phosphoethanolamine KDO(2)-lipid (A) [extracellular space] + H+ [cytosol] + Phosphate [cytosol]. Phosphoethanolamine lipid A transport via ABC system (periplasm to extracellular), encoded by NRG857_15870 and NRG857_15875 and NRG857_15865 and NRG857_21670 and NRG857_21675.
- KDO(2)-lipid (A) + Phosphatidylethanolamine (dioctadec-11-enoyl, n-C18:1) -> 1,2-Diacyl-sn-glycerol (dioctadec-11-enoyl, n-C18:1) + Phosphoethanolamine KDO(2)-lipid (A) in the periplasm. Phosphoethanolamine transferase (c-C16:1), encoded by NRG857_17630.
- Cis-hexadec-9-enoyl-[acyl-carrier protein] (n-C16:1) + KDO(2)-lipid IV(A) -> Acyl carrier protein + KDO(2)-lipid IV(A) with palmitoleoyl in the cytosol. Endotoxin Synthesis (palmitoleoyl ACP), encoded by NRG857_11950.
- KDO(2)-lipid IV(A) with palmitoleoyl + Myristoyl-ACP (n-C14:0ACP) -> Acyl carrier protein + Cold adapted KDO(2)-lipid (A) in the cytosol. Endotoxin Synthesis (myristoyl transferase), encoded by NRG857_09300.
- ATP [cytosol] + H2O [cytosol] + Cold adapted KDO(2)-lipid (A) [cytosol] -> ADP [cytosol] + H+ [cytosol] + Cold adapted KDO(2)-lipid (A) [periplasm] + Phosphate [cytosol]. Lipid (cold) A transport via ABC system (periplasm), encoded by NRG857_04165.
- ATP [cytosol] + H2O [cytosol] + Cold adapted KDO(2)-lipid (A) [periplasm] -> ADP [cytosol] + H+ [cytosol] + Cold adapted KDO(2)-lipid (A) [extracellular space] + Phosphate [cytosol]. Cold lipid A transport via ABC system (periplasm to extracellular), encoded by NRG857_15870 and NRG857_15875 and NRG857_15865 and NRG857_21670 and NRG857_21675.
- ATP [cytosol] + H2O [cytosol] + (O16 antigen)x4 core oligosaccharide lipid A [periplasm] -> ADP [cytosol] + H+ [cytosol] + (O16 antigen)x4 core oligosaccharide lipid A [extracellular space] + Phosphate [cytosol]. O16 antigen (x4) core oligosaccharide lipid A transport via ABC system (periplasm to extracellular), encoded by NRG857_15870 and NRG857_15875 and NRG857_15865 and NRG857_21670 and NRG857_21675.
- Acetyl-CoA + Rhamanosyl-N-acetylglucosamyl-undecaprenyl diphosphate -> O-acetyl-rhamanosyl-N-acetylglucosamyl-undecaprenyl diphosphate + CoA in the cytosol. Rhamanosyl-N-acetylglucosamyl-undecaprenyl diphosphate O-acetyltransferase (LPS O16 antigen biosynthesis), encoded by wbbJ.
- Galactofuranosyl-glucosyl-O-acetyl-rhamanosyl-N-acetylglucosamyl-undecaprenyl diphosphate + UDPglucose -> H+ + O16 antigen undecaprenyl diphosphate + UDP in the cytosol. Glucosyltransferase II (LPS O16 antigen biosynthesis), no gene assigned.
- Sedoheptulose 7-phosphate -> D-Glycero-D-manno-heptose 7-phosphate in the cytosol. Sedoheptulose 7-phosphate isomerase (EC 5.3.1.28), encoded by gmhA.
- ATP + D-Glycero-D-manno-heptose 7-phosphate -> ADP + D-Glycero-D-manno-heptose 1,7-bisphosphate + H+ in the cytosol. D-glycero-D-manno-heptose 7-phosphate kinase, encoded by NRG857_15200.
- D-Glycero-D-manno-heptose 1,7-bisphosphate + H2O -> D-Glycero-D-manno-heptose 1-phosphate + Phosphate in the cytosol. D-glycero-D-manno-heptose 1,7-bisphosphate phosphatase, encoded by NRG857_01025.
- ATP + D-Glycero-D-manno-heptose 1-phosphate + H+ -> ADP-D-glycero-D-manno-heptose + Diphosphate in the cytosol. D-glycero-D-manno-hepose 1-phosphate adenyltransferase (EC 2.7.7.70), encoded by NRG857_15200.
- ADP-D-glycero-D-manno-heptose -> ADP-L-glycero-D-manno-heptose in the cytosol. ADP-D-glycero-D-manno-heptose epimerase (EC 5.1.3.20), encoded by rfaD.
- NAD+ + UDP-D-glucuronate -> CO2 + NADH + UDP-4-keto-pyranose in the cytosol. UDP-glucuronate C-4'' decarboxylase (EC 1.1.1.305), encoded by NRG857_11435.
- L-Glutamate + UDP-4-keto-pyranose <-> 2-Oxoglutarate + Uridine 5''-diphospho-{beta}-4-deoxy-4-amino-L-arabinose in the cytosol. UDP-4''-ketopentose:UDP-4-amino-4-deoxy-L-arabinose aminotransferase (EC 2.6.1.87), encoded by NRG857_11425.
- 10-Formyltetrahydrofolate + Uridine 5''-diphospho-{beta}-4-deoxy-4-amino-L-arabinose -> H+ + 5,6,7,8-Tetrahydrofolate + Uridine 5''-diphospho-{beta}-4-deoxy-4-formamido-L-arabinose in the cytosol. UDP-L-Ara4N formyltransferase (EC 2.1.2.13), encoded by NRG857_11435.